SLC27A4 (solute carrier family 27 (fatty acid transporter), member 4)
Signalling relations curated in SPIKE. Organism: Homo sapiens.

Upstream: MYC activates (+) SLC27A4 by transcription regulation. MYC putative target genes [Zeller 2006, PMID 17093053]
Interacts with: TMBIM4 (Y2H) [PMID 17145710, 17353931]; BECN1 (IP) [PMID 20562859]